Complex: Csm1p/Lrs4p complex
Organism: Saccharomyces cerevisiae S288C
Source: CYC2008 curated catalogue

Subunits:
1. CSM1
2. LRS4

Method: Affinity Capture-Western
References: PMID 12689592